Relations of Homo sapiens MIGA1 in Comparative Toxicogenomics Database, through Pathway Commons
This database curates links between chemicals and genes. Its gene-to-gene pairs are inferred by rule, often only because both genes are linked to the same chemical, so the cited papers may not show a direct effect.

MIGA1 has its expression controlled by NOG [PMID 27188386].
MIGA1 has its state changed by AQP7 [PMID 11972053, 32406909]; AQP9 [PMID 11972053, 19341753, 32406909]; AS3MT [PMID 28537708, 32406909]; CTSL [PMID 23968587, 32406909]; GSTO1 [PMID 16930657, 32406909]; PNP [PMID 12928150, 19248796, 32406909]; SLCO1B1 [PMID 16479312, 32406909].
MIGA1 is affected by 17beta-estradiol [PMID 21632981]; 2,3,7,8-tetrachlorodibenzodioxine [PMID 21632981]; N(alpha)-methyl-L-tryptophan [PMID 31054353]; Resveratrol [PMID 23557933]; acrolein [PMID 32699268]; aflatoxin B1 [PMID 20106945]; alpha-pinene [PMID 32699268]; arsenite(3-) [PMID 32406909]; benzo[a]pyrene [PMID 30157460]; benzo[e]pyrene [PMID 30157460]; cadmium atom [PMID 35301059]; cyclosporin A [PMID 21632981, 25562108]; dorsomorphin [PMID 27188386]; formaldehyde [PMID 23649840]; mercury dichloride [PMID 27188386]; methapyrilene [PMID 30157460]; methyl methanesulfonate [PMID 23649840, 26011545]; methylmercury chloride [PMID 28001369]; ozone [PMID 32699268]; paracetamol [PMID 21420995]; phenylmercury acetate [PMID 26272509, 27188386]; quinolin-8-ol [PMID 21632981]; sunitinib [PMID 31533062]; trichostatin A [PMID 27188386]; valproic acid [PMID 26272509, 27188386, 28001369].
MIGA1 is affected by volatile organic compound [PMID 32699268]; vorinostat [PMID 27188386].
MIGA1 is in a complex with G3BP1.